CDC42EP4: pathway-derived functional interactions
Reactome functional interaction network. Organism: Homo sapiens.

- CDC42EP4 is functionally linked, without direction, to [same complex, shared input] CDC42, RHOQ.